# Cobalamin transport and metabolism
KEGG reference pathway map04980
Class: Organismal Systems > Digestive system

Interactions and regulation:
* Key: -> activation, -| inhibition, => induced expression, =| repressed expression, --- binding, -+- dissociation, ..> indirect effect, -/- lost interaction, ... state change.
* TCN1 --- Cyanocobalamin/Methylcobalamin/Cobamide coenzyme
* ZNF143_76 --- HCFC1
* ZNF143_76 is linked to THAP11 (relation type not given)
* HCFC1 => MMACHC
* MMAB -> Cob(II)alamin (binding/association)
* Cobamide coenzyme -> MUT
* Cobamide coenzyme --- MMAA
* MMAA --- MUT
* CBLIF --- Cyanocobalamin/Methylcobalamin/Cobamide coenzyme
* TCN2 --- Cyanocobalamin/Methylcobalamin/Cobamide coenzyme
* TCN2 --- CD320
* CD320 --- TCN2
* TCN2 -+- Cyanocobalamin/Methylcobalamin/Cobamide coenzyme
* Hydroxocobalamin/Cyanocobalamin/Methylcobalamin -> MMACHC (binding/association)
* Cob(II)alamin --- MMADHC
* Cob(II)alamin -> MMADHC (binding/association)
* MMADHC ... Cob(II)alamin
* [Methionine synthase]-cob(II)alamin -> MTRR (binding/association)

Orthologs on the map:
* 5-methyltetrahydrofolate--homocysteine methyltransferase (metH, MTR, K00548) [EC 2.1.1.13]: human MTR; E. coli metH
* methionine synthase reductase (MTRR, K00597) [EC 1.16.1.8]: human MTRR
* cob(I)alamin adenosyltransferase (MMAB, pduO, K00798) [EC 2.5.1.17]: human MMAB
* methylmalonyl-CoA mutase (MUT, K01847) [EC 5.4.99.2]: human MMUT; E. coli scpA
* ATP-binding cassette, subfamily D (ALD), member 4 (ABCD4, PXMP1L, K05678) [EC 7.6.2.8]: human ABCD4
* CD320 antigen (CD320, K06734): human CD320
* GTPase (MMAA, argK, K07588) [EC 3.6.5.-]: human MMAA; E. coli argK
* peroxiredoxin 1 (PRDX1, K13279) [EC 1.11.1.24]: human PRDX1
* gastric intrinsic factor (CBLIF, GIF, K14615): human CBLIF
* LMBR1 domain-containing protein 1 (LMBRD1, K14617): human LMBRD1
* cyanocobalamin reductase (cyanide-eliminating) / alkylcobalamin dealkylase (MMACHC, K14618) [EC 1.16.1.6, 2.5.1.151]: human MMACHC
* transcobalamin-2 (TCN2, K14619): human TCN2
* host cell factor 1 (HCFC1, K14966): human HCFC1
* zinc finger protein 143/76 (ZNF143_76, STAF, K20828): human ZNF76, ZNF143
* THAP domain-containing protein 11 (THAP11, K23211): human THAP11
* transcobalamin-1 (TCN1, K25741): human TCN1
* cobalamin trafficking protein CblD (MMADHC, K26006): human MMADHC

Compounds:
* L-Methionine (C00073)
* Succinyl-CoA (C00091)
* Tetrahydrofolate (C00101)
* L-Homocysteine (C00155)
* Cobamide coenzyme (C00194)
* 5-Methyltetrahydrofolate (C00440)
* Cob(II)alamin (C00541)
* (R)-Methylmalonyl-CoA (C01213)
* Cyanocobalamin (C02823)
* [Methionine synthase]-cob(II)alamin (C06409)
* [Methionine synthase]-methylcob(III)alamin (C06410)
* Methylcobalamin (C06453)
* Hydroxocobalamin (C08230)
* [Methionine synthase]-cob(I)alamin (C22880)

Network elements (human):
* Transfer of cobalamin to the portal blood (N01807)
* Intracellular processing of cobalamin (reduction) (N01808)
* Mutation-caused epigenetic silencing of MMACHC (N01809)
* Regulation of MMACHC expression (N01810)
* Mitochondrial adenocylation of cobalamin and loading onto MMUT (N01811)
* Cobalamin loading and activation of MTR (N01812)

Related pathways:
* Cysteine and methionine metabolism (map00270)
* Valine, leucine and isoleucine degradation (map00280)
* One carbon pool by folate (map00670)
* Endocytosis (map04144)
* Vitamin digestion and absorption (map04977)

References:
* Nijland M et al. Membrane transport of cobalamin. Vitam Horm 119:121-148 (2022) doi:10.1016/bs.vh.2022.01.008
* Hannibal L and Jacobsen DW. Intracellular processing of vitamin B(12) by MMACHC (CblC). Vitam Horm 119:275-298 (2022) doi:10.1016/bs.vh.2022.02.001
* Watkins D and Rosenblatt DS. Inherited defects of cobalamin metabolism. Vitam Horm 119:355-376 (2022) doi:10.1016/bs.vh.2022.01.010
* Kosa M et al. Vitamin B12 (Cobalamin): Its Fate from Ingestion to Metabolism with Particular Emphasis on Diagnostic Approaches of Acquired Neonatal/Infantile Deficiency  Detected by Newborn Screening. Metabolites 12:metabo12111104 (2022) doi:10.3390/metabo12111104
* Sloan JL et al. Disorders of Intracellular Cobalamin Metabolism. GeneReviews(1993)
* Gherasim C et al. Navigating the B(12) road: assimilation, delivery, and disorders of cobalamin. J Biol Chem 288:13186-93 (2013) doi:10.1074/jbc.R113.458810
* PubMed ids linked to this entry: 20301503, 23539619, 35337617, 35337623, 35337626, 36422244
